Metabolic pathway analysis of structural genes involved in anthocyanin biosynthesis
Combined Multi-Omics and Co-Expression Network Analyses Uncover the Pigment Accumulation Mechanism of Orange-Red Petals in Brassica napus L. Ledong Jia, et al. Biology (Basel). 2025 Jun;14(6). PMC12190104, F5

The metabolic pathway analysis of structural genes involved in anthocyanin biosynthesis. Red to blue scale indicate up- and down-regulation. G1–G4: Different compared combination groups of ‘OrP’ and ‘ZS11’ during B5, B8, S1, and S3 stages, respectively. EBGs, early biosynthetic genes; LBGs, late biosynthetic genes; PAL, Phenylalanin ammonialyase; C4H, Cinnamate 4-hydroxy-lase; 4CL, 4-coumarate CoA ligase; ACC, Acetic acid-CoA carboxylase; CHS, chaleone syn-thase; CHI, Chaleone isomerase; F3H, Flavanone 3-hydroxylase; F3′H, Flavonoid 3′-hydroxylase; F3′5′H, Flavanone 3′5′-hydroxy-lase; FLS, Flavonol synthase; DFR, Dihydroflavonol 4-reductase; ANS, Anthocyanin synthase; LAR, Leucoantho cyanidin reductase; ANR, Anthocyanidin reductase; UFGT, UDPG-flavonoid-3-O-glycosyltranferase; MT, Methylferase; 3′-OMT, 3′-O-Methyltransferase; 5′-OMT, 5′-O-Methyltransferase

Possible Homo sapiens genes, matched automatically to the figure's text: PAM, LRIT1, SHCBP1, ACACA, BMS1, ACACB, SERPINA3, ACTG1, ACTG2, FHL5, ACOT7, ACTBL2, POTEKP, POTEM, BCAM, BCAT2, SNRPF, HMGXB3, PTPRF
